Pathway: N(7)-methylguanine-tRNA biosynthesis
Organism: Vibrio vulnificus (strain CMCP6)

Class: tRNA modification

Member: tRNA (guanine-N(7)-)-methyltransferase, gene trmB (VV1_1516), UniProt Q8DCC3, EC 2.1.1.33
  guanosine(46) in tRNA + S-adenosyl-L-methionine = N(7)-methylguanosine(46) in tRNA + S-adenosyl-L-homocysteine [RHEA:42708]
  Function: Catalyzes the formation of N(7)-methylguanine at position 46 (m7G46) in tRNA.
  Evidence for the pathway: by sequence model
